Compound: S-Allyl-L-cysteine
KEGG compound C16759

## Properties
Formula: C6H11NO2S
Exact mass: 161.0511
Mol weight: 161.22

## Cross-references
CAS: 21593-77-1
PubChem: 96023283
ChEBI: 74077
KNApSAcK: C00037771
PDB-CCD: I3L[PDBj]
NIKKAJI: J490.173H
